Pathway: pentose phosphate pathway
Organism: Bradyrhizobium diazoefficiens (strain JCM 10833 / BCRC 13528 / IAM 13628 / NBRC 14792 / USDA 110)

Class: Carbohydrate degradation

Sub-pathway: D-ribose 5-phosphate from D-ribulose 5-phosphate (non-oxidative stage)
Step 1 of 1: Ribose-5-phosphate isomerase A, gene rpiA (blr3755), UniProt Q89NS9, EC 5.3.1.6
  aldehydo-D-ribose 5-phosphate = D-ribulose 5-phosphate [RHEA:14657]
  Evidence for the pathway: by sequence model
